Data on one enzyme class from the literature (BRENDA) (part 1 of 4)
Reaction: acetyl-CoA + carnitine = CoA + O-acetylcarnitine
Natural substrates and products in Rattus norvegicus: acetyl-CoA + carnitine <=> O-acetylcarnitine + CoASH [Farrell 1984, Mittal 1980, Bieber 1981, Ueda 1982, Huckle 1983, Miyazawa 1983, Ueda 1984a, Gandour 1986, Bloisi 1990, Kispal 1991, Alhomida 1996a, Alhomida 1996b, Alhomida 1996c, Jernejc 1996, Abbas 1998, Ramsay 2000, Liu 2002]; acyl-CoA + carnitine <=> acylcarnitine + CoASH [Farrell 1984, Mittal 1980, Bieber 1981, Ueda 1982, Huckle 1983, Miyazawa 1983, Ueda 1984a, Gandour 1986, Bloisi 1990, Chung 1991, Kispal 1991, Alhomida 1996a, Alhomida 1996b, Alhomida 1996c, Jernejc 1996, Abbas 1998, Ramsay 2000, Liu 2002]; acylcarnitine + CoASH <=> acyl-CoA + carnitine [Farrell 1984, Mittal 1980, Bieber 1981, Ueda 1982, Huckle 1983, Miyazawa 1983, Ueda 1984a, Gandour 1986, Bloisi 1990, Chung 1991, Kispal 1991, Alhomida 1996a, Alhomida 1996b, Alhomida 1996c, Jernejc 1996, Abbas 1998, Ramsay 2000, Liu 2002]; O-acetylcarnitine + CoASH <=> acetyl-CoA + carnitine [Farrell 1984, Mittal 1980, Bieber 1981, Ueda 1982, Huckle 1983, Miyazawa 1983, Ueda 1984a, Gandour 1986, Bloisi 1990, Kispal 1991, Alhomida 1996a, Alhomida 1996b, Alhomida 1996c, Jernejc 1996, Abbas 1998, Ramsay 2000]; O-acetylcarnitine + CoASH <=> acetyl-CoA + carnitine (key mitochondrial enzyme for fuel utilization, essential functions are to regenerate CoA, which allows peroxisomal beta-oxidation to proceed, and to facilitate transport of acetyl moieties to mitochondria for oxidation) [Liu 2002]; acetyl-CoA + carnitine <=> CoA + O-acetylcarnitine (modulates acetyl-CoA and CoA availability for a wide range of acyl-transfer reactions, involved in fatty acid metabolism) [Cordente 2004]
Substrates and products in Rattus norvegicus: acetyl-CoA + L-(-)carnitine <=> O-acetylcarnitine + CoASH [Farrell 1984, Mittal 1980, Bieber 1981, Ueda 1982, Huckle 1983, Miyazawa 1983, Ueda 1984a, Gandour 1986, Bloisi 1990, Kispal 1991, Alhomida 1996a, Alhomida 1996b, Alhomida 1996c, Jernejc 1996, Abbas 1998, Ramsay 2000, Liu 2002]; decanoyl-CoA + carnitine <=> decanoylcarnitine + CoASH [Farrell 1984, Ueda 1982, Miyazawa 1983, Bloisi 1990]; decanoylcarnitine + CoASH <=> decanoyl-CoA + carnitine [Farrell 1984, Ueda 1982, Miyazawa 1983, Bloisi 1990]; hexanoyl-CoA + carnitine <=> hexanoylcarnitine + CoASH [Farrell 1984, Ueda 1982, Miyazawa 1983]; hexanoylcarnitine + CoASH <=> hexanoyl-CoA + carnitine [Farrell 1984, Ueda 1982, Miyazawa 1983]; n-butyryl-CoA + carnitine <=> n-butyrylcarnitine + CoASH [Farrell 1984, Huckle 1983, Miyazawa 1983, Bloisi 1990, Alhomida 1996b, Alhomida 1996c]; n-butyrylcarnitine + CoASH <=> n-butyryl-CoA + carnitine [Farrell 1984, Huckle 1983, Miyazawa 1983, Bloisi 1990, Alhomida 1996b, Alhomida 1996c]; O-acetylcarnitine + CoASH <=> acetyl-CoA + L-(-)carnitine [Farrell 1984, Mittal 1980, Bieber 1981, Ueda 1982, Huckle 1983, Miyazawa 1983, Ueda 1984a, Gandour 1986, Bloisi 1990, Kispal 1991, Alhomida 1996a, Alhomida 1996b, Alhomida 1996c, Jernejc 1996, Abbas 1998, Ramsay 2000, Liu 2002]; octanoyl-CoA + carnitine <=> octanoylcarnitine + CoASH [Farrell 1984, Huckle 1983, Miyazawa 1983, Bloisi 1990]; octanoylcarnitine + CoASH <=> octanoyl-CoA + carnitine [Farrell 1984, Huckle 1983, Miyazawa 1983, Bloisi 1990]; propionyl-CoA + L-(-)carnitine <=> propionylcarnitine + CoASH [Farrell 1984, Bieber 1981, Ueda 1982, Huckle 1983, Ueda 1984a, Bloisi 1990, Chung 1991, Alhomida 1996b, Alhomida 1996c]; propionylcarnitine + CoASH <=> propionyl-CoA + L-(-)carnitine [Farrell 1984, Bieber 1981, Ueda 1982, Huckle 1983, Ueda 1984a, Bloisi 1990, Chung 1991, Alhomida 1996b, Alhomida 1996c]; palmityl-CoA does not act as a substrate for the liver enzyme [Mittal 1980]; acetoacetyl-CoA + L-(-)carnitine <=> O-acetoacetyl(-)carnitine + CoASH [Bieber 1981]; O-acetyl-(+)-carnitine and reduced glutathione will not serve as substrates, succinyl-CoA or beta-hydroxy-betamethylglutaryl-CoA are no substrates [Bieber 1981]; O-acetoacetyl(-)carnitine + CoASH <=> acetoacetyl-CoA + L-(-)carnitine [Bieber 1981]; acetyl-CoA + carnitine <=> CoA + O-acetylcarnitine [Cordente 2004]; butyryl-CoA + carnitine <=> CoA + O-butyrylcarnitine [Cordente 2004]; hexanoyl-CoA + carnitine <=> CoA + O-hexanoylcarnitine (very low activity) [Cordente 2004]
Substrates and products in Rattus norvegicus: wild type enzyme is almost inactive towards longer chain fatty acids, some mutations increases activity towards longer chain fatty acids [Cordente 2004]; octanoyl-CoA + carnitine <=> CoA + O-octanoylcarnitine (very low activity) [Cordente 2004]; acetyl-CoA + carnitine -> CoA + O-acetylcarnitine [Cordente 2006]; acetyl-CoA + choline -> acetylcholine + CoA (low activity with wild-type enzyme. Mutant enzymes T465V/T467N/R518N and A106M/T465V/T467N/R518N show improved catalytic efficiency toward choline (Kcat/Km) compared with that of the wild type enzyme) [Cordente 2006]; butyryl-CoA + carnitine -> CoA + O-butyrylcarnitine (wild-type enzyme shows maximal activity towards butyryl-CoA) [Cordente 2006]; decanoyl-CoA + carnitine -> CoA + O-decanoylcarnitine [Cordente 2006]; hexanoyl-CoA + carnitine -> CoA + O-hexanoylcarnitine (mutant enzymes M564G and D356A/M564G show maximal activity towards hexanoyl-CoA) [Cordente 2006]; octanoyl-CoA + carnitine -> CoA + O-octanoylcarnitine [Cordente 2006]; palmitoyl-CoA + carnitine -> CoA + O-palmitoylcarnitine (wild-type enzyme shows no activity, mutant enzymes M564G and D356A/M564G show activity) [Cordente 2006]; acetyl-CoA + L-carnitine <=> CoA + O-acetylcarnitine [Seiler 2014]; butyryl-CoA + L-carnitine <=> CoA + O-butyrylcarnitine (preferred substrate) [Seiler 2014]; propionyl-CoA + L-carnitine <=> CoA + O-propionylcarnitine [Seiler 2014]
Activators (+) in Rattus norvegicus: Clofibrate [Mittal 1980]; Clofibrate (mitochondrial enzyme increases in specific activity) [Bieber 1981]; streptozotocin (increases enzyme in liver) [Bieber 1981]; Clofibrate (enzyme is induced by) [Gandour 1986]; diethylhexylphthalate (enzyme is induced by) [Gandour 1986]
Inhibitors (-) in Rattus norvegicus: malonyl-CoA [Farrell 1984]; acetylcarnitine (competitive inhibition, inhibitor for the forward reaction) [Mittal 1980]; DL-carnitine (inhibitor for the reverse reaction) [Mittal 1980]; iodoacetamide [Mittal 1980, Alhomida 1996a]; N-ethylmaleimide [Mittal 1980, Huckle 1983]; p-hydroxymercuribenzoate [Mittal 1980]; palmitoyl-CoA [Mittal 1980, Huckle 1983]; 5,5'-dithio-bis(2-nitrobenzoic acid) [Ueda 1982, Huckle 1983, Alhomida 1996a]; acetylcarnitine [Huckle 1983]; 4-hydroxynonenal [Miyazawa 1983]; iodoacetic acid [Miyazawa 1983, Alhomida 1996a]; p-chloromercuriphenyl sulfonic acid [Miyazawa 1983]; (2R,6S:2S,6R)-6-carboxymethyl-2-hydroxy-2,4,4-trimethylmorpholinium chloride (hemiacetylcarnitinium) [Gandour 1986]; bromoacetylcarnitine [Alhomida 1996a]; Fe2+ [Liu 2002]; FeSO4 [Liu 2002]; malondialdehyde [Liu 2002]; oleoyl-CoA [Seiler 2014]; palmitoyl-CoA (direct mixed-model inhibitor) [Seiler 2014]
Ki in Rattus norvegicus: 0.2 mM for DL-carnitine [Mittal 1980]; 8 mM for palmityl-CoA (substrate carnitine) [Mittal 1980]; 18.6 mM for palmityl-CoA (substrate acetyl-CoA) [Mittal 1980]; 920 mM for acetylcarnitine (substrate DL-carnitine) [Mittal 1980]; 4.72 mM for (2R,6S:2S,6R)-6-carboxymethyl-2-hydroxy-2,4,4-trimethylmorpholinium chloride [Gandour 1986]
IC50 in Rattus norvegicus: 0.178 mM for palmitoyl-CoA (at pH 7.8 and 37°C) [Seiler 2014]
KM in Rattus norvegicus: 0.03 mM for CoASH [Mittal 1980]; 0.038 mM for butyryl-CoA [Mittal 1980]; 0.28 mM for acetylcarnitine [Mittal 1980]; 0.72 mM for DL-carnitine [Mittal 1980]; 0.069 mM for CoASH [Bieber 1981]; 0.15 mM for L-(-)-carnitine [Bieber 1981]; 0.022 mM for CoASH (substrate hexanoylcarnitine, enzyme from liver homogenate) [Miyazawa 1983]; 0.024 mM for CoASH (substrate decanoylcarnitine, enzyme from liver homogenate) [Miyazawa 1983]; 0.027 mM for CoASH (substrate decanoylcarnitine, enzyme from mitochondria) [Miyazawa 1983]; 0.027 mM for CoASH (substrate butyrylcarnitine and octanoylcarnitine, enzyme from liver homogenate) [Miyazawa 1983]; 0.028 mM for CoASH (substrate acetylcarnitine, enzyme from liver homogenate) [Miyazawa 1983]; 0.032 mM for CoASH (substrate acetylcarnitine, enzyme from mitochondria) [Miyazawa 1983]; 0.038 mM for CoASH (substrate butyrylcarnitine, enzyme from mitochondria) [Miyazawa 1983]; 0.044 mM for CoASH (substrate hexanoylcarnitine, enzyme from mitochondria) [Miyazawa 1983]; 0.054 mM for CoASH (substrate octanoylcarnitine, enzyme from mitochondria) [Miyazawa 1983]; 0.39 mM for acetylcarnitine (enzyme from liver homogenate) [Miyazawa 1983]; 0.48 mM for butyrylcarnitine (enzyme from liver homogenate) [Miyazawa 1983]; 0.6 mM for acetylcarnitine (enzyme from mitochondria) [Miyazawa 1983]; 0.64 mM for decanoylcarnitine (enzyme from mitochondria) [Miyazawa 1983]; 0.66 mM for decanoylcarnitine (enzyme from liver homogenate) [Miyazawa 1983]; 0.66 mM for butyrylcarnitine (enzyme from mitochondria) [Miyazawa 1983]; 1.27 mM for octanoylcarnitine (enzyme from mitochondria) [Miyazawa 1983]; 1.62 mM for octanoylcarnitine (enzyme from liver homogenate) [Miyazawa 1983]; 2.28 mM for hexanoylcarnitine (enzyme from liver homogenate) [Miyazawa 1983]; 2.51 mM for hexanoylcarnitine (enzyme from mitochondria) [Miyazawa 1983]; 0.032 mM for CoASH [Alhomida 1996c]; Km acetylcarnitine 1.25 mg/ml [Liu 2002]; 0.018 mM for CoASH (supplementation with R-alpha-lipoic acid) [Liu 2002]; 0.019 mM for acetylcarnitine (supplementation with R-alpha-lipoic acid) [Liu 2002]; 2 mM for CoASH [Liu 2002]; 0.011 mM for octanoyl-CoA (M564G mutant enzyme from yeast, pH 7.8, 30°C) [Cordente 2004]; 0.015 mM for butyryl-CoA (M564G mutant enzyme from yeast, pH 7.8, 30°C) [Cordente 2004]; 0.022 mM for hexanoyl-CoA (M564G mutant enzyme from yeast, pH 7.8, 30°C) [Cordente 2004]; 0.023 mM for acetyl-CoA (recombinant enzyme from yeast, pH 7.8, 30°C) [Cordente 2004]; 0.025 mM for octanoyl-CoA (recombinant enzyme from yeast, pH 7.8, 30°C) [Cordente 2004]
KM in Rattus norvegicus: 0.03 mM for butyryl-CoA (recombinant enzyme from yeast, pH 7.8, 30°C) [Cordente 2004]; 0.032 mM for acetyl-CoA (M564G mutant enzyme from yeast, pH 7.8, 30°C) [Cordente 2004]; 0.033 mM for hexanoyl-CoA (recombinant enzyme from yeast, pH 7.8, 30°C) [Cordente 2004]; 0.086 mM for carnitine (M564G mutant enzyme from yeast with octanoyl-CoA as second substrate, pH 7.8, 30°C) [Cordente 2004]; 0.164 mM for carnitine (M564G mutant enzyme from yeast with hexanoyl-CoA as second substrate, pH 7.8, 30°C) [Cordente 2004]; 0.17 mM for carnitine (M564G mutant enzyme from yeast with butyryl-CoA as second substrate, pH 7.8, 30°C) [Cordente 2004]; 0.203 mM for carnitine (recombinant enzyme from yeast with acetyl-CoA as second substrate, pH 7.8, 30°C) [Cordente 2004]; 0.22 mM for carnitine (recombinant enzyme from yeast with butyryl-CoA as second substrate, pH 7.8, 30°C) [Cordente 2004]; 0.339 mM for carnitine (M564G mutant enzyme from yeast with acetyl-CoA as second substrate, pH 7.8, 30°C) [Cordente 2004]; 0.567 mM for carnitine (recombinant enzyme from yeast with hexanoyl-CoA as second substrate, pH 7.8, 30°C) [Cordente 2004]; 0.964 mM for carnitine (recombinant enzyme from yeast with octanoyl-CoA as second substrate, pH 7.8, 30°C) [Cordente 2004]; 0.0072 mM for palmitoyl-CoA (mutant enzyme D356A/M564G) [Cordente 2006]; 0.023 mM for acetyl-CoA (mutant enzyme D356A/M564G) [Cordente 2006]; 0.101 mM for carnitine (wild-type enzyme) [Cordente 2006]; 18.1 mM for choline (mutant enzyme A106M/T465V/T467N/R518N) [Cordente 2006]; 29 mM for choline (mutant enzyme T465V/T467N/R518N) [Cordente 2006]; 86.4 mM for choline (wild-type enzyme) [Cordente 2006]; 260 mM for carnitine (mutant enzyme T465V/T467N/R518N) [Cordente 2006]; 300 mM for carnitine (above, mutant enzyme A106M/T465V/T467N/R518N) [Cordente 2006]; 0.1 mM for L-carnitine (at pH 7.8 and 37°C) [Seiler 2014]
kcat in Rattus norvegicus: 0.98 s-1 for carnitine (above, mutant enzyme A106M/T465V/T467N/R518N) [Cordente 2006]; 1.58 s-1 for choline (wild-type enzyme) [Cordente 2006]; 2.43 s-1 for choline (mutant enzyme T465V/T467N/R518N) [Cordente 2006]; 2.97 s-1 for carnitine (mutant enzyme T465V/T467N/R518N) [Cordente 2006]; 3.11 s-1 for choline (mutant enzyme A106M/T465V/T467N/R518N) [Cordente 2006]; 86.9 s-1 for carnitine (wild-type enzyme) [Cordente 2006]
Specific activity in Rattus norvegicus: 82.83 µmol/min/mg [Mittal 1980]; 85 µmol/min/mg [Mittal 1980, Huckle 1983]; 0.005 µmol/min/mg (liver) [Bieber 1981]; 0.25 µmol/min/mg (skeletal muscle) [Bieber 1981]; 120 µmol/min/mg (purified from postmitochondrial fraction) [Miyazawa 1983]; 220 µmol/min/mg (purified from liver homogenate) [Miyazawa 1983]; 240 µmol/min/mg (purified from mitochondrial fraction) [Miyazawa 1983]
Expression in Rattus norvegicus: down-regulated (enzyme specific activity is diminished in muscles from obese and diabetic rodents despite increased protein abundance) [Seiler 2014]
Localisation in Rattus norvegicus: mitochondrion [Farrell 1984, Mittal 1980, Bieber 1981, Ueda 1982, Huckle 1983, Miyazawa 1983, Ueda 1984a, Gandour 1986, Chung 1991, Kispal 1991, Jernejc 1996, Ramsay 2000, Liu 2002, Seiler 2014]; peroxisome [Farrell 1984, Bieber 1981, Ueda 1982, Huckle 1983, Miyazawa 1983, Ueda 1984a, Bloisi 1990, Chung 1991, Alhomida 1996a, Alhomida 1996b, Alhomida 1996c, Jernejc 1996, Abbas 1998, Ramsay 2000, Liu 2002]; microsome (membrane bound) [Mittal 1980, Bieber 1981, Alhomida 1996b]; soluble [Bieber 1981]; microsome [Ueda 1982, Huckle 1983, Ueda 1984a, Alhomida 1996a, Alhomida 1996c]; mitochondrion (membrane-bound) [Bloisi 1990, Alhomida 1996a, Alhomida 1996b, Alhomida 1996c, Abbas 1998]; mitochondrial matrix [Kispal 1991, Liu 2002]
Source tissue in Rattus norvegicus: heart [Farrell 1984, Mittal 1980, Bieber 1981, Huckle 1983, Bloisi 1990, Chung 1991, Kispal 1991, Alhomida 1996a, Alhomida 1996b, Alhomida 1996c, Jernejc 1996, Abbas 1998, Ramsay 2000]; liver [Farrell 1984, Mittal 1980, Bieber 1981, Ueda 1982, Huckle 1983, Miyazawa 1983, Ueda 1984a, Gandour 1986, Bloisi 1990, Chung 1991, Kispal 1991, Alhomida 1996a, Alhomida 1996b, Jernejc 1996, Abbas 1998, Ramsay 2000]; muscle [Mittal 1980, Bieber 1981, Ueda 1982, Huckle 1983, Miyazawa 1983, Ueda 1984a, Gandour 1986, Kispal 1991, Alhomida 1996a, Alhomida 1996b, Alhomida 1996c, Liu 2002]; kidney [Bieber 1981, Bloisi 1990]; skeletal muscle [Bieber 1981, Huckle 1983, Alhomida 1996a, Alhomida 1996b, Alhomida 1996c]; brain [Huckle 1983, Bloisi 1990, Liu 2002]; spermatozoon [Huckle 1983]; brown adipose tissue [Bloisi 1990, Kispal 1991]; nervous system [Bloisi 1990]; testis [Bloisi 1990, Cordente 2004]; retina [Alhomida 1996a]; myocyte [Abbas 1998, Seiler 2014]; diaphragm [Liu 2002]; soleus [Liu 2002]; cerebral cortex (strong activity) [Bailey 2012]; carnitine acetyltransferase is highly active in neuronal tissues and in neuronal cell cultures relative to choline acetyl transferase [Bailey 2012]; neuron (fetal rat cerebrocortical neuron culture, strong enzyme activity) [Bailey 2012]
Variants in Rattus norvegicus: E347A (complete loss of activity) [Cordente 2004]; H343A (complete loss of activity) [Cordente 2004]; M564A (lowered activity with acetyl-CoA, increased activity with longer chain acyl-CoAs) [Cordente 2004]; M564G (lowered activity with acetyl-CoA, increased activity with longer chain acyl-CoAs, 1250-fold increase in activity with myristoyl-CoA) [Cordente 2004]; D356A/M564G (shows 6fold higher activity toward palmitoyl-CoA than that of the single mutant M564G and a new activity toward stearoyl-CoA. Mutations convert the enzyme into a pseudo carnitine palmitoyltransferase in terms of substrate specificity) [Cordente 2006]; M564G (mutant enzyme shows higher activity with medium-chain acyl-CoAs than wild-type enzyme) [Cordente 2006]; T465V/T467N/R518N (3fold improved catalytic efficiency toward choline (Kcat/Km) compared with that of the wild-type enzyme) [Cordente 2006]
Subunits in Rattus norvegicus: dimer (1 * 34000 + 1 * 25000, purified from mitochondrial fraction of liver, rats fed on a diet containing ethyl p-chlorophenoxyisobutyrate, SDS-PAGE) [Farrell 1984, Mittal 1980, Bieber 1981, Miyazawa 1983]; monomer [Farrell 1984, Mittal 1980, Huckle 1983, Bloisi 1990, Alhomida 1996c]; dimer (1 * 36500 + 1 * 27000, purified from mitochondrial fraction, monomeric form converted into dimeric by proteolytic modification after disruption of mitochondria, SDS-PAGE) [Miyazawa 1983, Jernejc 1996]; monomer (1 * 62000, monomeric in presence of catalytic amounts of substrate, SDS-PAGE) [Chung 1991]; dimer [Alhomida 1996c]; x * 70800, deduced from amino acid sequence [Cordente 2004]
Molecular weight in Rattus norvegicus: 25000 Da (1 * 34000 + 1 * 25000, purified from mitochondrial fraction of liver, rats fed on a diet containing ethyl p-chlorophenoxyisobutyrate, SDS-PAGE) [Farrell 1984, Mittal 1980, Bieber 1981, Miyazawa 1983]; 34000 Da (1 * 34000 + 1 * 25000, purified from mitochondrial fraction of liver, rats fed on a diet containing ethyl p-chlorophenoxyisobutyrate, SDS-PAGE) [Farrell 1984, Mittal 1980, Bieber 1981, Miyazawa 1983]; 56000 Da (gel filtration) [Mittal 1980]; 59000 Da (microsomal and peroxisomal enzyme) [Bieber 1981]; 62000 Da [Bieber 1981, Huckle 1983, Chung 1991, Jernejc 1996]; 27000 Da (1 * 36500 + 1 * 27000, purified from mitochondrial fraction, monomeric form converted into dimeric by proteolytic modification after disruption of mitochondria, SDS-PAGE) [Miyazawa 1983, Jernejc 1996]; 36500 Da (1 * 36500 + 1 * 27000, purified from mitochondrial fraction, monomeric form converted into dimeric by proteolytic modification after disruption of mitochondria, SDS-PAGE) [Miyazawa 1983, Jernejc 1996]; 56000 Da (purified from mitochondrial fraction of liver, rats fed on a diet containing ethyl p-chlorophenoxyisobutyrate) [Miyazawa 1983]; 61900 Da (purified from mitochondrial fraction, gel filtration) [Miyazawa 1983]; 66100 Da (purified from liver homogenate, gel filtration) [Miyazawa 1983]; 67500 Da (purified from liver homogenate, SDS-PAGE) [Miyazawa 1983, Jernejc 1996]; 69000 Da (translation product of the enzyme by the reticulocyte lysate protein-synthesizing system) [Miyazawa 1983]; 69000 Da (post-mitochondrial fraction, 2 polypeptides 67500 Da + 69000 Da cannot be separated from each other) [Miyazawa 1983]; 59000 Da [Alhomida 1996c]; 67000 Da [Alhomida 1996c]; 70800 Da (x * 70800, deduced from amino acid sequence) [Cordente 2004]
pH optimum in Rattus norvegicus: 8 [Ueda 1982, Miyazawa 1983]
Temperature optimum in Rattus norvegicus: 37 °C [Mittal 1980]
Temperature range in Rattus norvegicus: 20-40 °C [Mittal 1980]
pH stability in Rattus norvegicus: 6-7.5 (microsomal transferase is more stable at pH 7.5 than at pH 6.0) [Bieber 1981]
Thermal stability in Rattus norvegicus: 37-50 °C (enzyme retains total activity when kept at 37°C for 30 min, rapid loss of activity above 37°C, loses half of the activity at 40°C for 30 min, but is completely inactivated when kept at 44°C for 30 min or 50°C for 5 min, 75% loss of activity at 37°C for 8 h, only 15% loss when kept at 25°C for 8 h) [Mittal 1980]; 4-25 °C (stored in a refrigerator for 2 days or incubated at 25°C for 5 h, monomeric form remains unchanged) [Miyazawa 1983]
Stability in Rattus norvegicus: retains activity indefinitely when kept frozen, pure enzyme retains activity when kept frozen for long periods of time, inactivation of pure preparations occurs during dialysis [Mittal 1980]; very unstable [Bieber 1981]; enzyme is stable throughout purification procedure [Miyazawa 1983]
Storage in Rattus norvegicus: 0-4°C, loses little activity when stored for months [Mittal 1980]; -20°C, peroxisomal and microsomal fractions from isopycnic sucrose density gradients, activity is stable during storage for at least 3 months [Bieber 1981]; -20°C, peroxisomes and microsomes stored in 0.4 M KCl, 0.02% sodium azide, 150 mM Tris-HCl, pH, retains at least 95% of their activity when stored for 3 months [Bieber 1981]; 4°C, peroxisomal and microsomal fractions from isopycnic sucrose density gradients, activity is stable during storage for 10 days [Bieber 1981]; 4°C, peroxisomes and microsomes stored in 0.4 M KCl, 0.02% sodium azide, 150 mM Tris-HCl, pH, retains at least 95% of their activity when stored for 18 days [Bieber 1981]; -20°C, 50 mM potassium phosphate buffer, pH 7.5, purified enzyme can be stored for several months without loss of activity [Miyazawa 1983]; -20°C, frozen mitochondrial fraction can be stored for several months without loss of activity [Miyazawa 1983]
Cloning in Rattus norvegicus: expressed in Saccharomyces cerevisiae and Escherichia coli [Cordente 2004]; expression in Escherichia coli or Saccharomyces cerevisiae [Cordente 2006]; expressed in human skeletal myocytes [Seiler 2014]
Purification in Rattus norvegicus: partial [Bieber 1981]; purified from mitochondrial fraction and from homogenate of frozen liver [Miyazawa 1983]; purification of GST-fusion proteins from Escherichia coli [Cordente 2004]
Application in Rattus norvegicus: analysis (paper chromatography-based assay for the detection of acetylcholine and L-acetylcarnitine. The assay can be used to measure both choline acetyltransferase and carnitine acetyltransferase activity in the same samples) [Bailey 2012]

Enzyme: EC 2.3.1.7: carnitine O-acetyltransferase.
Class: Transferases > Acyltransferases > Transferring groups other than aminoacyl groups
Synonyms: acetyl-CoA-carnitine O-acetyltransferase, acetylcarnitine transferase, acuJ, CarAc, CARAT, carnitine acetyl coenzyme A transferase, carnitine acetyl transferase, carnitine acetylase, carnitine acetyltransferase, carnitine acetyltransferase CAT2, carnitine acetyltransferase Cat2p, carnitine acetyltransferase Yat1p, carnitine acetyltransferase Yat2p, carnitine-acetyl-CoA transferase, CAT, CAT2, CATC, CRAT, CT-CAT, CTN1, CTN2, CTN3, H-CAT, P-CAT, S-CAT1, S-CAT2, Yat1
KEGG pathways: Fatty acid degradation; Glycerophospholipid metabolism
BRENDA pathways: carnitine metabolism
Protein in Rattus norvegicus: rat; Sprague-Dawley [Farrell 1984, Abbas 1998]; rat; albino [Mittal 1980]; rat [Bieber 1981, Ueda 1982, Huckle 1983, Miyazawa 1983, Ueda 1984a, Gandour 1986, Bloisi 1990, Chung 1991, Kispal 1991, Alhomida 1996a, Alhomida 1996b, Alhomida 1996c, Jernejc 1996, Ramsay 2000]; rat; Fischer 344 [Liu 2002]; Crat (Q704S8) [Cordente 2004]; studied in [Cordente 2006, Bailey 2012, Seiler 2014]
Names used in Rattus norvegicus: CAT [Farrell 1984, Gandour 1986, Alhomida 1996a, Alhomida 1996b, Alhomida 1996c, Jernejc 1996, Abbas 1998]; CRAT [Bailey 2012, Seiler 2014]; carnitine acetyltransferase [Seiler 2014]

References:
[Farrell 1984] Farrell, S.O.; Fiol, C.J.; Reddy, J.K.; Bieber, L.L. Properties of purified carnitine acyltransferases of mouse liver peroxisomes (1984), J. Biol. Chem., 259, 13089-13095.
[Mittal 1980] Mittal, B.; Kurup, C.K.R. Purification of clofibrate-induced carnitine acetyltransferase from rat liver mitochondria (1980), Biochim. Biophys. Acta, 619, 90-97.
[Bieber 1981] Bieber, L.L.; Markwell, M.A.K. Peroxisomal and microsomal carnitine acetyltransferases (1981), Methods Enzymol., 71, 351-358.
[Ueda 1982] Ueda, M.; Tanaka, A.; Fukui, S. Peroxisomal and mitochondrial carnitine acetyltransferases in alkane-grown yeast Candida tropicalis (1982), Eur. J. Biochem., 124, 205-210.
[Huckle 1983] Huckle, W.R.; Tamblyn, T.M. Purification and properties of carnitine acetyltransferases from bovine spermatozoa and heart (1983), Arch. Biochem. Biophys., 226, 94-110.
[Miyazawa 1983] Miyazawa, S.; Ozasa, H.; Furuta, S.; Osumi, T.; Hashimoto, T. Purification and properties of carnitine acetyltransferase from rat liver (1983), J. Biochem., 93, 439-451.
[Ueda 1984a] Ueda, M.; Tanaka, A.; Fukui, S. Characterization of peroxisomal and mitochondrial carnitine acetyltransferases purified from alkane-grown Candida tropicalis (1984), Eur. J. Biochem., 138, 445-449.
[Gandour 1986] Gandour, R.D.; Colucci, W.J.; Stelly, T.C.; Brady, P.S.; Brady, L.J. Active-site probes of carnitineacyltransferases. Inhibition of carnitine acetyltransferase by hemiacetylcarnitinium, a reaction intermediate analogue (1986), Biochem. Biophys. Res. Commun., 138, 735-741.
[Bloisi 1990] Bloisi, W.; Colombo, I.; Garavaglia, B.; Giardini, R.; Finocchiaro, G.; Didonato, S. Purification and properties of carnitine acetyltransferase from human liver (1990), Eur. J. Biochem., 189, 539-546.
[Chung 1991] Chung, C.; Chung, C.D.; Bieber, L.L. Purification of heart and liver mitochondrial carnitine acetyltransferase (1991), Protein Expr. Purif., 2, 426-431.
[Kispal 1991] Kispal, G.; Cseko, J.; Alkonyi, I.; Sandor, A. Isolation and characterization of carnitine acetyltransferase from S. cerevisiae (1991), Biochim. Biophys. Acta, 1085, 217-222.
[Alhomida 1996a] Alhomida, A.S. Inhibition studies of the carnitine acetyltransferase from skeletal muscle of the camel (Camelus dromedarius) by sulfhydryl reagents and metal ions (1996), Biochem. Mol. Biol. Int., 39, 923-931.
[Alhomida 1996b] Alhomida, A.S.; Al-Jafari, A.A.; Duhaiman, A.S.; Rabbani, N.; Junaid, M.A. Kinetic properties of purified carnitine acetyltransferase from the skeletal muscle of Arabian camel (Camelus dromedarius) (1996), Biochimie, 78, 204-208.
[Alhomida 1996c] Alhomida, A.S.; Duhaiman, A.S.; Al-Jafari, A.A.; Junaid, M.A. Purification of carnitine acetyltransferase from skeletal muscle of the camel (Camelus dromedarius) (1996), Mol. Cell. Biochem., 165, 95-101.
[Jernejc 1996] Jernejc, K.; Legisa, M. Purification and properties of carnitine acetyltransferase from citric acid producing Aspergillus niger (1996), Appl. Biochem. Biotechnol., 60, 151-158.
[Abbas 1998] Abbas, A.S.; Wu, G.; Schulz, H. Carnitine acetyltransferase is not a cytosolic enzyme in rat heart and therefore cannot function in the energy-linked regulation of cardiac fatty acid oxidation (1998), J. Mol. Cell. Cardiol., 30, 1305-1309.
[Ramsay 2000] Ramsay, R.R. The carnitine acyltransferases: modulators of acyl-CoA-dependent reactions (2000), Biochem. Soc. Trans., 28, 182-186.
[Liu 2002] Liu, J.; Killilea, D.W.; Ames, B.N. Age-associated mitochondrial oxidative decay: improvement of carnitine acetyltransferase substrate-binding affinity and activity in brain by feeding old rats acetyl-L-carnitine and/or R-alpha -lipoic acid (2002), Proc. Natl. Acad. Sci. USA, 99, 1876-1881.
[Cordente 2004] Cordente, A.G.; Lopez-Vinas, E.; Vazquez, M.I.; Swiegers, J.H.; Pretorius, I.S.; Gomez-Puertas, P.; Hegardt, F.G.; Asins, G.; Serra, D. Redesign of carnitine acetyltransferase specificity by protein engineering (2004), J. Biol. Chem., 279, 33899-33908.
[Cordente 2006] Cordente, A.G.; Lopez-Vinas, E.; Vazquez, M.I.; Gomez-Puertas, P.; Asins, G.; Serra, D.; Hegardt, F.G. Mutagenesis of specific amino acids converts carnitine acetyltransferase into carnitine palmitoyltransferase (2006), Biochemistry, 45, 6133-6141.
[Bailey 2012] Bailey, J.A.; Lahiri, D.K. Chromatographic separation of reaction products from the choline acetyltransferase and carnitine acetyltransferase assay: differential ChAT and CrAT activity in brain extracts from Alzheimers disease versus controls (2012), J. Neurochem., 122, 672-680.
[Seiler 2014] Seiler, S.E.; Martin, O.J.; Noland, R.C.; Slentz, D.H.; DeBalsi, K.L.; Ilkayeva, O.R.; An, J.; Newgard, C.B.; Koves, T.R.; Muoio, D.M. Obesity and lipid stress inhibit carnitine acetyltransferase activity (2014), J. Lipid Res., 55, 635-644.